Reaction: H2O + Amide <-> NH3 + Carboxylate (SABIO-RK)
Pathways: Nitrogen metabolism
KEGG Reaction: R06134